EC 1.14.13.225, F-actin monooxygenase (SABIO-RK enzyme)
Class: Oxidoreductases > Acting on paired donors with incorporation of molecular oxygen > With NADH or NADPH as one donor, and incorporation of one atom of oxygen

Reactions measured:
- H+ + NADPH + O2 <-> NADP+ + H2O2
- NADH + H+ + O2 <-> NAD+ + H2O2
- H+ + NADPH + O2 + [F-actin]-L-methionine <-> H2O + NADP+ + [F-actin]-L-methionine-(R)-S-oxide
- NADH + H+ + O2 + [F-actin]-L-methionine <-> NAD+ + H2O + [F-actin]-L-methionine-(R)-S-oxide
- H+ + NADPH + O2 + [G-actin]-L-methionine <-> H2O + NADP+ + [G-actin]-L-methionine-(R)-S-oxide
- NADH + H+ + O2 + [G-actin]-L-methionine <-> NAD+ + H2O + [G-actin]-L-methionine-(R)-S-oxide
- NADPH + MICAL-MO <-> Enzyme-NADPH complex